phytochromobilin biosynthesis

Organism: Arabidopsis thaliana
Source: AraCyc 15.0

Identifier: PWY-7170
Pathway class: Cofactor, Prosthetic Group, Electron Carrier, and Vitamin Biosynthesis
Linked pathways: ferroheme b -> heme biosynthesis I (aerobic)
Evidence: experimental
References: PMID 16428602

Summary:
Phytochromes are photoreceptors that respond to red and far-red light in photosynthetic organisms. Phytochromes are dimeric proteins with each monomer covalently attached with a bilin chromophore [PMID 16387836, 20534495]. The plant bilin chromophore (3E)-phytochromobilin is synthesized from heme in the chloroplast. The assembly of phytochrome occurs in the cytoplasm. 

The committed step in phytochromobilin biosynthesis is catalyzed by heme oxygenase (HO). Although HOs with other regiospecificities were known from bacteria and insects, the Arabidopsis HOs were shown to only produce biliverdin (BV) IXalpha isomer from heme [PMID 19860740]. BV is subsequently reduced in plants to (3Z)- and (3E)-phytochromobilin [PMID 7744741]. It's not clear whether the isomerization of (3Z) to (3E)-phytochromobilin is enzyme catalyzed or spontaneous. Different BV reductases with unique double bond specificities found in different organisms divert BV to distinct end products, such as bilirubin in mammals, phycocyanobilin and phycoerythrobilin in cyanobacteria and red algae, and phytochromobilin in plants and green algae [PMID 11283349].

Reaction steps:
1. ferroheme b + 3 oxygen + 6 reduced ferredoxin [iron-sulfur] cluster + 8 H+ => biliverdin-IX-α + Fe2+ + carbon monoxide + 6 oxidized ferredoxin [iron-sulfur] cluster + 3 H2O (EC 1.14.15.20; RXN-17523)
   no enzyme is linked to this step in the database
2. biliverdin-IX-α + 2 reduced ferredoxin [iron-sulfur] cluster + 2 H+ => (3Z)-phytochromobilin + 2 oxidized ferredoxin [iron-sulfur] cluster (EC 1.3.7.4; 1.3.7.4-RXN)
   enzyme: phytochromobilin:ferredoxin oxidoreductase, encoded by AT3G09150.2; evidence: computational, experimental, PMID 11226195
3. (3Z)-phytochromobilin => (3E)-phytochromobilin (EC 5.2.1; RXN-13968)
   no enzyme is linked to this step in the database

Genes (2): HY2, FdC1
